Curated chemical-gene interactions, Comparative Toxicogenomics Database (part 48 of 50)
Organism: Mus musculus

- baicalein inhibits the reaction [the compound results in increased positive regulation of pyroptosis], in Lung (PMID 38664950)
- the compound results in increased positive regulation of pyroptosis, in Lung (PMID 38218310, 38664950)
- the compound results in increased positive regulation of pyroptosis, in Lung, Endothelial Cells, Cells, Cultured (PMID 38218310)
- ML-265 inhibits the reaction [the compound results in increased positive regulation of pyroptosis], in Lung, Endothelial Cells, Cells, Cultured (PMID 38218310)
- PF-543 inhibits the reaction [the compound results in increased positive regulation of pyroptosis], in Lung (PMID 38218310)
- PF-543 inhibits the reaction [the compound results in increased positive regulation of pyroptosis], in Lung, Endothelial Cells, Cells, Cultured (PMID 38218310)
- 2'-hydroxyflavanone inhibits the reaction [the compound results in increased positive regulation of reactive oxygen species biosynthetic process], in RAW 264.7 Cells (PMID 32800949)
- Acetylcysteine inhibits the reaction [the compound results in increased positive regulation of reactive oxygen species biosynthetic process], in Macrophages, Peritoneal (PMID 36343683)
- Acetylcysteine inhibits the reaction [[the compound results in increased positive regulation of reactive oxygen species biosynthetic process] which results in increased abundance of Reactive Oxygen Species], in RAW 264.7 Cells (PMID 34029560)
- Antimycin A inhibits the reaction [the compound results in increased positive regulation of reactive oxygen species biosynthetic process], in RAW 264.7 Cells (PMID 29906494)
- Chlorquinaldol inhibits the reaction [[the compound co-treated with Nigericin] results in increased positive regulation of reactive oxygen species biosynthetic process], in Macrophages, Cell Line (PMID 36002070)
- coagulin-L inhibits the reaction [the compound results in increased positive regulation of reactive oxygen species biosynthetic process], in Macrophages, Cell Line, Mitochondria (PMID 27568862)
- Curcumin analog inhibits the reaction [the compound results in increased positive regulation of reactive oxygen species biosynthetic process], in RAW 264.7 Cells (PMID 36156276)
- Dexamethasone inhibits the reaction [the compound results in increased positive regulation of reactive oxygen species biosynthetic process], in Macrophages, Cell Line, Mitochondria (PMID 27568862)
- Edaravone inhibits the reaction [the compound results in increased positive regulation of reactive oxygen species biosynthetic process], in Macrophages, Peritoneal (PMID 36343683)
- Esculin inhibits the reaction [the compound results in increased positive regulation of reactive oxygen species biosynthetic process], in Lung, Cell Line, Transformed (PMID 39142713)
- formononetin inhibits the reaction [the compound results in increased positive regulation of reactive oxygen species biosynthetic process], in Bone Marrow, Macrophages (PMID 37269934)
- formononetin inhibits the reaction [the compound results in increased positive regulation of reactive oxygen species biosynthetic process], in Bone Marrow, Bone Marrow Cells, Macrophages, Cell Line, Tumor (PMID 39855309)
- Glutathione inhibits the reaction [the compound results in increased positive regulation of reactive oxygen species biosynthetic process], in RAW 264.7 Cells (PMID 29906494)
- [the compound co-treated with Nigericin] results in increased positive regulation of reactive oxygen species biosynthetic process, in Macrophages, Cell Line (PMID 36002070)
- the compound promotes the reaction [Polystyrenes results in increased positive regulation of reactive oxygen species biosynthetic process], in RAW 264.7 Cells (PMID 35833596)
- the compound results in increased positive regulation of reactive oxygen species biosynthetic process, in Macrophages, Cell Line (PMID 25818598)
- the compound results in increased positive regulation of reactive oxygen species biosynthetic process, in RAW 264.7 Cells (PMID 25829766, 28137607, 29906494)
- the compound results in increased positive regulation of reactive oxygen species biosynthetic process, in Macrophages, Cell Line, Mitochondria (PMID 27568862)
- the compound results in increased positive regulation of reactive oxygen species biosynthetic process, in Cell Line, Microglia (PMID 35099110)
- the compound results in increased positive regulation of reactive oxygen species biosynthetic process, in Macrophages, Peritoneal (PMID 36343683)
- the compound results in increased positive regulation of reactive oxygen species biosynthetic process, in Bone Marrow, Macrophages (PMID 37269934)
- the compound results in increased positive regulation of reactive oxygen species biosynthetic process, in Lung, Cell Line, Transformed (PMID 39142713)
- the compound results in increased positive regulation of reactive oxygen species biosynthetic process, in Bone Marrow, Bone Marrow Cells, Macrophages, Cell Line, Tumor (PMID 39855309)
- [the compound results in increased positive regulation of reactive oxygen species biosynthetic process] which results in increased abundance of Reactive Oxygen Species, in RAW 264.7 Cells (PMID 25753845, 34029560)
- [the compound results in increased positive regulation of reactive oxygen species biosynthetic process] which results in increased abundance of Reactive Oxygen Species, in Microglia, Cell Line (PMID 23000519, 36671029)
- lycium barbarum polysaccharide inhibits the reaction [the compound results in increased positive regulation of reactive oxygen species biosynthetic process], in Cell Line, Microglia (PMID 35099110)
- morroniside inhibits the reaction [[the compound results in increased positive regulation of reactive oxygen species biosynthetic process] which results in increased abundance of Reactive Oxygen Species], in RAW 264.7 Cells (PMID 34029560)
- Plant Extracts inhibits the reaction [the compound results in increased positive regulation of reactive oxygen species biosynthetic process], in RAW 264.7 Cells (PMID 25829766, 28137607)
- Polystyrenes promotes the reaction [the compound results in increased positive regulation of reactive oxygen species biosynthetic process], in RAW 264.7 Cells (PMID 35833596)
- PRKAA1 protein promotes the reaction [the compound results in increased positive regulation of reactive oxygen species biosynthetic process], in Bone Marrow, Macrophages (PMID 37269934)
- PRKAA2 protein promotes the reaction [the compound results in increased positive regulation of reactive oxygen species biosynthetic process], in Bone Marrow, Macrophages (PMID 37269934)
- prolinedithiocarbamate inhibits the reaction [the compound results in increased positive regulation of reactive oxygen species biosynthetic process], in RAW 264.7 Cells (PMID 29906494)
- protosappanin A inhibits the reaction [[the compound results in increased positive regulation of reactive oxygen species biosynthetic process] which results in increased abundance of Reactive Oxygen Species], in Microglia, Cell Line (PMID 23000519)
- pyrazolanthrone inhibits the reaction [the compound results in increased positive regulation of reactive oxygen species biosynthetic process], in RAW 264.7 Cells (PMID 29906494)
- Rotenone inhibits the reaction [the compound results in increased positive regulation of reactive oxygen species biosynthetic process], in RAW 264.7 Cells (PMID 29906494)
- SB 203580 inhibits the reaction [the compound results in increased positive regulation of reactive oxygen species biosynthetic process], in RAW 264.7 Cells (PMID 29906494)
- spinasterol inhibits the reaction [[the compound results in increased positive regulation of reactive oxygen species biosynthetic process] which results in increased abundance of Reactive Oxygen Species], in Microglia, Cell Line (PMID 36671029)
- stigmast-7-enol inhibits the reaction [[the compound results in increased positive regulation of reactive oxygen species biosynthetic process] which results in increased abundance of Reactive Oxygen Species], in Microglia, Cell Line (PMID 36671029)
- tanshinone analog inhibits the reaction [the compound results in increased positive regulation of reactive oxygen species biosynthetic process], in RAW 264.7 Cells (PMID 29906494)
- Thenoyltrifluoroacetone inhibits the reaction [the compound results in increased positive regulation of reactive oxygen species biosynthetic process], in RAW 264.7 Cells (PMID 29906494)
- Ursolic Acid inhibits the reaction [[the compound results in increased positive regulation of reactive oxygen species biosynthetic process] which results in increased abundance of Reactive Oxygen Species], in RAW 264.7 Cells (PMID 25753845)
- USP7 protein promotes the reaction [the compound results in increased positive regulation of reactive oxygen species biosynthetic process], in Lung, Cell Line, Transformed (PMID 39142713)
- kaempferol inhibits the reaction [the compound results in increased positive regulation of response to oxidative stress], in Lung (PMID 36243145)
- the compound results in increased positive regulation of response to oxidative stress, in Lung (PMID 36243145)
- [Palmitates co-treated with the compound] results in increased positive regulation of sequestering of triglyceride, in Liver, Hepatocytes, Cells, Cultured (PMID 29864471)
- Particulate Matter promotes the reaction [[Palmitates co-treated with the compound] results in increased positive regulation of sequestering of triglyceride], in Liver, Hepatocytes, Cells, Cultured (PMID 29864471)
- the compound results in increased positive regulation of stress-activated MAPK cascade, in Macrophages (PMID 23106696)
- the compound results in increased positive regulation of stress-activated MAPK cascade, in Cells, Cultured (PMID 23106696)
- the compound results in increased positive regulation of stress-activated protein kinase signaling cascade, in Cells, Cultured (PMID 23106696)
- the compound results in increased positive regulation of stress-activated protein kinase signaling cascade, in Macrophages (PMID 23106696)
- the compound results in decreased positive regulation of superoxide dismutase activity, in RAW 264.7 Cells (PMID 28137607)
- Plant Extracts inhibits the reaction [the compound results in decreased positive regulation of superoxide dismutase activity], in RAW 264.7 Cells (PMID 28137607)
- coagulin-L inhibits the reaction [the compound results in increased positive regulation of toll-like receptor 4 signaling pathway], in Macrophages, Cell Line (PMID 27568862)
- Dexamethasone inhibits the reaction [the compound results in increased positive regulation of toll-like receptor 4 signaling pathway], in Macrophages, Cell Line (PMID 27568862)
- the compound results in increased positive regulation of toll-like receptor 4 signaling pathway, in Macrophages, Cell Line (PMID 27568862)
- bardoxolone methyl promotes the reaction [the compound results in increased positive regulation of tumor necrosis factor production], in Macrophages (PMID 26918785)
- delphinidin 3-O-glucopyranoside inhibits the reaction [the compound affects positive regulation of tumor necrosis factor production], in Microglia, Cell Line (PMID 23731018)
- dimemorfan inhibits the reaction [the compound results in increased positive regulation of tumor necrosis factor production], in Microglia, Cell Line (PMID 18500357)
- the compound affects positive regulation of tumor necrosis factor production, in Macrophages, Cell Line (PMID 23352929)
- the compound affects positive regulation of tumor necrosis factor production, in Microglia, Cell Line (PMID 23731018)
- [the compound co-treated with IFNG protein] affects positive regulation of tumor necrosis factor production, in Macrophages, Cell Line (PMID 23831309)
- the compound results in increased positive regulation of tumor necrosis factor production, in Microglia, Cell Line (PMID 18500357)
- the compound results in increased positive regulation of tumor necrosis factor production, in Macrophages (PMID 26918785)
- malvidin-3-glucoside inhibits the reaction [the compound affects positive regulation of tumor necrosis factor production], in Microglia, Cell Line (PMID 23731018)
- Plant Extracts inhibits the reaction [the compound affects positive regulation of tumor necrosis factor production], in Macrophages, Cell Line (PMID 23352929)
- Plant Extracts inhibits the reaction [the compound affects positive regulation of tumor necrosis factor production], in Microglia, Cell Line (PMID 23731018)
- pterostilbene inhibits the reaction [the compound affects positive regulation of tumor necrosis factor production], in Microglia, Cell Line (PMID 23731018)
- pyrrolidine dithiocarbamic acid inhibits the reaction [the compound results in increased positive regulation of tumor necrosis factor production], in Microglia, Cell Line (PMID 18500357)
- Resveratrol inhibits the reaction [the compound affects positive regulation of tumor necrosis factor production], in Microglia, Cell Line (PMID 23731018)
- Arsenic Trioxide inhibits the reaction [the compound results in increased positive regulation of tyrosine phosphorylation of STAT protein], in Macrophages (PMID 23106696)
- Arsenic Trioxide inhibits the reaction [the compound results in increased positive regulation of tyrosine phosphorylation of STAT protein], in Cells, Cultured (PMID 23106696)
- DSF-27 compound inhibits the reaction [the compound affects positive regulation of tyrosine phosphorylation of STAT protein], in Microglia, Cell Line (PMID 24486434)
- the compound affects positive regulation of tyrosine phosphorylation of STAT protein, in Microglia, Cell Line (PMID 24486434)
- the compound results in increased positive regulation of tyrosine phosphorylation of STAT protein, in Macrophages (PMID 23106696)
- the compound results in increased positive regulation of tyrosine phosphorylation of STAT protein, in Cells, Cultured (PMID 23106696)
- bardoxolone methyl inhibits the reaction [the compound results in increased positive regulation of vascular endothelial growth factor production], in Macrophages (PMID 26918785)
- the compound results in increased positive regulation of vascular endothelial growth factor production, in Macrophages (PMID 26918785)
- coagulin-L inhibits the reaction [the compound inhibits the reaction [Acetylcholine inhibits the reaction [Phenylephrine results in increased positive regulation of vasoconstriction]]], in Aorta (PMID 27568862)
- Dexamethasone inhibits the reaction [the compound inhibits the reaction [Acetylcholine inhibits the reaction [Phenylephrine results in increased positive regulation of vasoconstriction]]], in Aorta (PMID 27568862)
- the compound inhibits the reaction [Acetylcholine inhibits the reaction [Phenylephrine results in increased positive regulation of vasoconstriction]], in Aorta (PMID 27568862)
- the compound results in increased production of molecular mediator involved in inflammatory response, in RAW 264.7 Cells (PMID 27170112, 36771110)
- [the compound results in increased production of molecular mediator involved in inflammatory response] which results in increased abundance of Dinoprostone, in RAW 264.7 Cells (PMID 34029560)
- luteolin 3'-glucuronide inhibits the reaction [the compound results in increased production of molecular mediator involved in inflammatory response], in RAW 264.7 Cells (PMID 27170112)
- luteolin-7-O-glucuronide inhibits the reaction [the compound results in increased production of molecular mediator involved in inflammatory response], in RAW 264.7 Cells (PMID 27170112)
- morroniside inhibits the reaction [[the compound results in increased production of molecular mediator involved in inflammatory response] which results in increased abundance of Dinoprostone], in RAW 264.7 Cells (PMID 34029560)
- torularhodin inhibits the reaction [the compound results in increased production of molecular mediator involved in inflammatory response], in RAW 264.7 Cells (PMID 36771110)
- zinc protoporphyrin inhibits the reaction [morroniside inhibits the reaction [[the compound results in increased production of molecular mediator involved in inflammatory response] which results in increased abundance of Dinoprostone]], in RAW 264.7 Cells (PMID 34029560)
- 3-methylquercetin inhibits the reaction [the compound results in increased prostaglandin biosynthetic process], in Macrophages, Cell Line (PMID 21341175)
- 4-methylbenzaldehyde analog inhibits the reaction [the compound results in increased prostaglandin biosynthetic process], in RAW 264.7 Cells (PMID 27569861)
- caffeic acid inhibits the reaction [[the compound results in increased prostaglandin biosynthetic process] which results in increased abundance of Dinoprostone], in RAW 264.7 Cells, Macrophages (PMID 31306686)
- Chlorogenic Acid inhibits the reaction [[the compound results in increased prostaglandin biosynthetic process] which results in increased abundance of Dinoprostone], in RAW 264.7 Cells, Macrophages (PMID 31306686)
- cirsimarin inhibits the reaction [the compound results in increased prostaglandin biosynthetic process], in RAW 264.7 Cells (PMID 30053449)
- cirsimarin inhibits the reaction [the compound results in increased prostaglandin biosynthetic process], in Bone Marrow, Macrophages, Cells, Cultured (PMID 30053449)
- daidzein inhibits the reaction [the compound results in increased prostaglandin biosynthetic process], in Macrophages, Cell Line (PMID 21341175)
- diallyl trisulfide inhibits the reaction [the compound results in increased prostaglandin biosynthetic process], in Macrophages, Cell Line (PMID 25500681)
- ethyl 6-(N-(2-chloro-4-fluorophenyl)sulfamoyl)cyclohex-1-ene-1-carboxylate inhibits the reaction [the compound results in increased prostaglandin biosynthetic process], in Macrophages, Cell Line (PMID 25500681)
- ethyl 6-(N-(2-chloro-4-fluorophenyl)sulfamoyl)cyclohex-1-ene-1-carboxylate promotes the reaction [diallyl trisulfide inhibits the reaction [the compound results in increased prostaglandin biosynthetic process]], in Macrophages, Cell Line (PMID 25500681)
- flavone inhibits the reaction [the compound results in increased prostaglandin biosynthetic process], in Macrophages, Cell Line (PMID 21341175)
- Gallic Acid inhibits the reaction [[the compound results in increased prostaglandin biosynthetic process] which results in increased abundance of Dinoprostone], in RAW 264.7 Cells, Macrophages (PMID 31306686)
- Genistein inhibits the reaction [the compound results in increased prostaglandin biosynthetic process], in Macrophages, Cell Line (PMID 21341175)
- genistin inhibits the reaction [the compound results in increased prostaglandin biosynthetic process], in Macrophages, Cell Line (PMID 21341175)
- kaempferol 7-O-glucoside inhibits the reaction [the compound results in increased prostaglandin biosynthetic process], in Bone Marrow, Macrophages, Cells, Cultured (PMID 29470957)
- kaempferol 7-O-glucoside inhibits the reaction [the compound results in increased prostaglandin biosynthetic process], in RAW 264.7 Cells (PMID 29470957)
- kaempferol inhibits the reaction [the compound results in increased prostaglandin biosynthetic process], in Macrophages, Cell Line (PMID 21341175)
- kaempferol inhibits the reaction [[the compound results in increased prostaglandin biosynthetic process] which results in increased abundance of Dinoprostone], in RAW 264.7 Cells, Macrophages (PMID 31306686)
- the compound results in increased prostaglandin biosynthetic process, in Macrophages, Cell Line, Tumor (PMID 17666859)
- the compound results in increased prostaglandin biosynthetic process, in Macrophages, Cell Line (PMID 21341175, 25500681)
- the compound results in increased prostaglandin biosynthetic process, in RAW 264.7 Cells (PMID 23735482, 27569861, 29470957)
- the compound results in increased prostaglandin biosynthetic process, in Bone Marrow, Macrophages, Cells, Cultured (PMID 29470957, 30053449)
- the compound results in increased prostaglandin biosynthetic process, in RAW 264.7 Cells, Macrophages (PMID 31306686)
- [the compound results in increased prostaglandin biosynthetic process] which results in increased abundance of Dinoprostone, in RAW 264.7 Cells, Macrophages (PMID 31306686)
- [the compound results in increased prostaglandin biosynthetic process] which results in increased abundance of Dinoprostone, in RAW 264.7 Cells (PMID 30200963)
- luteolin-7-glucoside inhibits the reaction [the compound results in increased prostaglandin biosynthetic process], in Macrophages, Cell Line (PMID 21341175)
- morin inhibits the reaction [the compound results in increased prostaglandin biosynthetic process], in Macrophages, Cell Line (PMID 21341175)
- N-(2-cyclohexyloxy-4-nitrophenyl)methanesulfonamide inhibits the reaction [the compound results in increased prostaglandin biosynthetic process], in Bone Marrow, Macrophages, Cells, Cultured (PMID 29470957)
- N-(2-cyclohexyloxy-4-nitrophenyl)methanesulfonamide inhibits the reaction [the compound results in increased prostaglandin biosynthetic process], in RAW 264.7 Cells (PMID 29470957)
- naringenin inhibits the reaction [the compound results in increased prostaglandin biosynthetic process], in Macrophages, Cell Line (PMID 21341175)
- pelargonidin inhibits the reaction [the compound results in increased prostaglandin biosynthetic process], in Macrophages, Cell Line (PMID 21341175)
- Plant Extracts inhibits the reaction [[the compound results in increased prostaglandin biosynthetic process] which results in increased abundance of Dinoprostone], in RAW 264.7 Cells, Macrophages (PMID 31306686)
- poncirin analog inhibits the reaction [the compound results in increased prostaglandin biosynthetic process], in Macrophages, Cell Line, Tumor (PMID 17666859)
- protocatechuic acid inhibits the reaction [[the compound results in increased prostaglandin biosynthetic process] which results in increased abundance of Dinoprostone], in RAW 264.7 Cells, Macrophages (PMID 31306686)
- Quercetin inhibits the reaction [the compound results in increased prostaglandin biosynthetic process], in RAW 264.7 Cells (PMID 23735482)
- Quercetin inhibits the reaction [the compound results in increased prostaglandin biosynthetic process], in Macrophages, Cell Line (PMID 21341175)
- beta-amyrin inhibits the reaction [[[the compound co-treated with IFNG protein] affects prostaglandin metabolic process] which results in increased abundance of Dinoprostone], in Brain, Microglia, Cells, Cultured (PMID 29501766)
- Dexamethasone inhibits the reaction [[the compound affects prostaglandin metabolic process] which results in increased abundance of Dinoprostone], in Lung (PMID 31860763)
- diaoxinxuekang inhibits the reaction [[the compound affects prostaglandin metabolic process] which results in increased abundance of Dinoprostone], in RAW 264.7 Cells (PMID 26571085)
- eriodictyol inhibits the reaction [[the compound affects prostaglandin metabolic process] which results in increased abundance of Dinoprostone], in Lung (PMID 31860763)
- the compound affects prostaglandin metabolic process, in Lung (PMID 31860763)
- the compound affects prostaglandin metabolic process, in RAW 264.7 Cells (PMID 26571085)
- [the compound affects prostaglandin metabolic process] which results in increased abundance of Dinoprostone, in Lung (PMID 31860763)
- [the compound affects prostaglandin metabolic process] which results in increased abundance of Dinoprostone, in RAW 264.7 Cells (PMID 26571085)
- [the compound co-treated with IFNG protein] affects prostaglandin metabolic process, in Brain, Microglia, Cells, Cultured (PMID 29501766)
- [[the compound co-treated with IFNG protein] affects prostaglandin metabolic process] which results in increased abundance of Dinoprostone, in Brain, Microglia, Cells, Cultured (PMID 29501766)
- 2-tert-butylhydroquinone inhibits the reaction [the compound results in increased prostaglandin production involved in inflammatory response], in Microglia, Cell Line (PMID 23942037)
- 2-tert-butylhydroquinone inhibits the reaction [[the compound results in increased prostaglandin production involved in inflammatory response] which results in increased abundance of Dinoprostone], in Microglia, Cell Line (PMID 23942037)
- alpha-viniferin inhibits the reaction [the compound affects prostaglandin production involved in inflammatory response], in Microglia, Cell Line (PMID 24859013)
- [alpha-viniferin results in increased expression of HMOX1 protein] inhibits the reaction [the compound affects prostaglandin production involved in inflammatory response], in Microglia, Cell Line (PMID 24859013)
- balanophonin inhibits the reaction [[the compound results in increased prostaglandin production involved in inflammatory response] which results in increased secretion of Dinoprostone], in RAW 264.7 Cells (PMID 21191767)
- beta-hydroxyisovalerylshikonin inhibits the reaction [the compound results in increased prostaglandin production involved in inflammatory response], in Microglia, Cell Line (PMID 24365262)
- cobaltiprotoporphyrin inhibits the reaction [the compound affects prostaglandin production involved in inflammatory response], in Microglia, Cell Line (PMID 24859013)
- cordycepin inhibits the reaction [[the compound results in increased prostaglandin production involved in inflammatory response] which results in increased abundance of and results in increased secretion of Dinoprostone], in RAW 264.7 Cells (PMID 25342887)
- Dimethyl Fumarate inhibits the reaction [the compound results in increased prostaglandin production involved in inflammatory response], in Microglia, Cell Line (PMID 23942037)
- Dimethyl Fumarate inhibits the reaction [[the compound results in increased prostaglandin production involved in inflammatory response] which results in increased abundance of Dinoprostone], in Microglia, Cell Line (PMID 23942037)
- [ethyl 6-(N-(2-chloro-4-fluorophenyl)sulfamoyl)cyclohex-1-ene-1-carboxylate co-treated with cordycepin] inhibits the reaction [[the compound results in increased prostaglandin production involved in inflammatory response] which results in increased abundance of and results in increased secretion of Dinoprostone], in RAW 264.7 Cells (PMID 25342887)
- isolariciresinol inhibits the reaction [[the compound results in increased prostaglandin production involved in inflammatory response] which results in increased secretion of Dinoprostone], in RAW 264.7 Cells (PMID 21191767)
- isosakuranetin inhibits the reaction [[the compound results in increased prostaglandin production involved in inflammatory response] which results in increased abundance of Dinoprostone], in RAW 264.7 Cells (PMID 23535395)
- the compound affects prostaglandin production involved in inflammatory response, in Microglia, Cell Line (PMID 24859013)
- the compound results in increased prostaglandin production involved in inflammatory response, in Microglia, Cell Line (PMID 23942037, 24365262)
- [the compound results in increased prostaglandin production involved in inflammatory response] which results in increased abundance of and results in increased secretion of Dinoprostone, in RAW 264.7 Cells (PMID 25342887)
- [the compound results in increased prostaglandin production involved in inflammatory response] which results in increased abundance of Dinoprostone, in Microglia, Cell Line (PMID 23942037)
- [the compound results in increased prostaglandin production involved in inflammatory response] which results in increased abundance of Dinoprostone, in RAW 264.7 Cells (PMID 23535395, 25753845)
- [the compound results in increased prostaglandin production involved in inflammatory response] which results in increased secretion of Dinoprostone, in RAW 264.7 Cells (PMID 21191767)
- NFE2L2 protein affects the reaction [alpha-viniferin inhibits the reaction [the compound affects prostaglandin production involved in inflammatory response]], in Microglia, Cell Line (PMID 24859013)
- pinoresinol inhibits the reaction [[the compound results in increased prostaglandin production involved in inflammatory response] which results in increased secretion of Dinoprostone], in RAW 264.7 Cells (PMID 21191767)
- Probucol inhibits the reaction [the compound results in increased prostaglandin production involved in inflammatory response], in Microglia, Cell Line (PMID 23942037)
- Probucol inhibits the reaction [[the compound results in increased prostaglandin production involved in inflammatory response] which results in increased abundance of Dinoprostone], in Microglia, Cell Line (PMID 23942037)
- Resveratrol inhibits the reaction [the compound results in increased prostaglandin production involved in inflammatory response], in Microglia, Cell Line (PMID 23942037)
- Resveratrol inhibits the reaction [[the compound results in increased prostaglandin production involved in inflammatory response] which results in increased abundance of Dinoprostone], in Microglia, Cell Line (PMID 23942037)
- salvin inhibits the reaction [the compound results in increased prostaglandin production involved in inflammatory response], in Microglia, Cell Line (PMID 23942037)
- salvin inhibits the reaction [[the compound results in increased prostaglandin production involved in inflammatory response] which results in increased abundance of Dinoprostone], in Microglia, Cell Line (PMID 23942037)
- scutellarein tetramethyl ether inhibits the reaction [[the compound results in increased prostaglandin production involved in inflammatory response] which results in increased abundance of Dinoprostone], in RAW 264.7 Cells (PMID 23535395)

Compound: Lipopolysaccharides (MeSH D008070)
